FBN2: pathway-derived functional interactions
Reactome functional interaction network. Organism: Homo sapiens.

- FBN2 is acted on by [catalysis] FURIN.